Monofucosyllactoisooctaosylceramide (cpd21655) in ModelSEED biochemistry

KEGG G04561

Formed in:
- GDP-L-fucose + iso-nLc8Cer <=> GDP + Monofucosyllactoisooctaosylceramide (rxn31298, EC 2.4.1.69)
Consumed in:
- GDP-L-fucose + Monofucosyllactoisooctaosylceramide <=> GDP + G00079 (rxn31299, EC 2.4.1.69)
- GDP-L-fucose + Monofucosyllactoisooctaosylceramide <=> GDP + (Gal)4(Glc)1(GlcNAc)3(LFuc)2(Cer)1 (rxn31496)